microRNA: rno-miR-194-5p
Species: Homo sapiens
Database: miRTarBase
Content: experimentally tested microRNA to target interactions; genes are those of the organism named

Repressed targets with strong evidence (1):
- RAC1 (Rac family small GTPase 1): qRT-PCR, Western blot, Other (site UCAAUGCCAACUUUUUGUUACAG); PMID 19892940
